histidine methyl ester
Homo sapiens, Comparative Toxicogenomics Database, MeSH C053861

Interactions in context:
- histidine methyl ester binds to and results in decreased activity of HDC protein (PMID 35151785)
